GPX4 (Phospholipid hydroperoxide glutathione peroxidase GPX4, P36969), Homo sapiens
============================================================

Lipid metabolism enzyme curated in SwissLipids (SLP:000001633). Curated reactions: 1.

- 2 glutathione + 1 (12S)-hydroperoxy-(5Z,8Z,10E,14Z)-eicosatetraenoate => 1 (12S)-hydroxy-(5Z,8Z,10E,14Z)-eicosatetraenoate + 1 glutathione disulfide + 1 H2O [RHEA:50709]